A lipid-related gene of Saccharomyces cerevisiae S288c (LIPID MAPS Proteome Database).

EC Number: 2.-.-.-
Function: Involved in glycosylphosphatidylinositol-anchor biosynthesis. Transfers ethanolamine phosphate to the GPI third mannose which links the GPI-anchor to the C-terminus of the proteins by an amide bond. Involved in cell wall biosynthesis. {ECO:0000269 PubMed:10487931, ECO:0000269 PubMed:10793139, ECO:0000269 PubMed:10823837, ECO:0000269 PubMed:12441642}.
Pathway: Glycolipid biosynthesis; glycosylphosphatidylinositol- anchor biosynthesis.
Ptm: Glycosylated. {ECO:0000269 PubMed:10823837}.
Similarity: Belongs to the PIGG/PIGN/PIGO family. PIGO subfamily. {ECO:0000305}.
Subcellular Location: Endoplasmic reticulum membrane {ECO:0000305}; Multi-pass membrane protein {ECO:0000305}.
KEGG pathways: Glycosylphosphatidylinositol(GPI)-anchor biosynthesis; Metabolic pathways
Reactome pathways: Synthesis of glycosylphosphatidylinositol (GPI)
GO function: mannose-ethanolamine phosphotransferase activity (IMP); transferase activity, transferring phosphorus-containing groups (IMP)
GO process: cell wall organization (IEA); GPI anchor biosynthetic process (IMP)
GO component: endoplasmic reticulum (ISS); integral component of membrane (IEA)
Domains: Alkaline phosphatase-like, alpha/beta/alpha; Alkaline-phosphatase-like, core domain; Type I phosphodiesterase/nucleotide pyrophosphatase/phosphate transferase

This is GPI13, Gpi13p (Saccharomyces cerevisiae S288c).